ATXN2: innate immunity interactions
Curated in InnateDB. Organism: Homo sapiens.

BMI1 physically associates with ATXN2 (physical association). coimmunoprecipitation, epithelial cell, prostate gland, PMID 24457600